ROS function as signaling mediators in pexophagy
Pexophagy and Oxidative Stress: Focus on Peroxisomal Proteins and Reactive Oxygen Species (ROS) Signaling Pathways. Xiaofan Wei, et al. Antioxidants (Basel). 2025 Feb;14(2). PMC11851658, F2

ROS function as signaling mediators in pexophagy. ROS induce pexophagy through the mTORC1 signaling pathway under oxidative stress conditions due to calcium deficiency and amino acid starvation. ROS activate ATM, which phosphorylates and ubiquitinates PEX5, leading to its degradation via pexophagy. ATM suppresses mTORC1 activity via the TSC complex. Simultaneously, ROS suppress mTORC1 activity, inducing the dephosphorylation of the transcription factor EB (TFEB), thereby promoting its nuclear translocation and transcriptional activation of autophagy-related genes, leading to pexophagy. Additionally, mTORC1 inhibition influences the ubiquitination of peroxisomal proteins, such as PMP70 and PEX5, which is mediated by PEX2, further promoting pexophagy

Candidate Homo sapiens genes, from OCR of the figure and alias matching: ATM, PEX5, TFEB, PEX2
